Organism: Pseudomonas aeruginosa PAO1
Location: Cytoplasmic
General function: Involved in DNA-directed RNA polymerase activity
Specific function: Promotes RNA polymerase assembly. Latches the N- and C- terminal regions of the beta' subunit thereby facilitating its interaction with the beta and alpha subunits

Gene Ontology:
Function: binding; catalytic activity; DNA binding; DNA-directed RNA polymerase activity; nucleic acid binding; nucleotidyltransferase activity; RNA polymerase activity; transferase activity; transferase activity, transferring phosphorus-containing groups
Process: biosynthetic process; cellular macromolecule biosynthetic process; macromolecule biosynthetic process; metabolic process; transcription; transcription, DNA-dependent

Protein: DNA-directed RNA polymerase subunit omega (rpoZ, PA5337); also called RNAP omega subunit, RNA polymerase omega subunit, Transcriptase subunit omega